MNXR186825: reaction in the MetaNetX namespace

Reaction: 24-hydroxy-beta-amyrin (MNXM1371719) + Reduced flavin (MNXM728242) + O2 (MNXM735438) = Flavin (MNXM729101) + soyasapogenol B (MNXM731989) + H2O (WATER)
Not balanced or not checked.

The same reaction in each source database:
- ModelSEED rxn46352: O2 + 24-Hydroxy-beta-amyrin + Reduced flavin = H2O + H+ + Soyasapogenol B + Flavin
